Intra-Golgi and retrograde Golgi-to-ER traffic

Organism: Homo sapiens
Source: Reactome R-HSA-6811442

The mammalian Golgi complex, a central hub of both anterograde and retrograde trafficking, is a ribbon of stacked cisterna with biochemically distinct compartments (reviewed in Glick and Nakano, 2009; Szul and Sztul, 2011). Anterograde cargo from the ERGIC and ER is received at the cis-Golgi, trafficked through the medial- and trans-Golgi and released through the trans-Golgi network (TGN) to the endolysosomal system and the plasma membrane. Although still under debate, current models of Golgi trafficking favour the cisternal maturation model, where anterograde cargo remain associated with their original lipid membrane during transit through the Golgi and are exposed to sequential waves of processing enzymes by the retrograde movement of Golgi resident proteins. In this way, cis-cisterna mature to medial- and trans-cisterna as the early acting Golgi enzymes are replaced by later acting ones (reviewed in Pelham, 2001; Storrie, 2005; Glick and Nakano, 2009; Szul and Sztul, 2011). More recently. a kiss-and-run (KAR) model for intra-Golgi trafficking has been proposed, which marries aspects of the cisternal maturation model with a diffusion model of transport (reviewed in Mironov et al, 2103).
Like the anterograde ERGIC-to Golgi transport step, intra-Golgi trafficking between the cisterna appears to be COPI-dependent (Storrie and Nilsson, 2002; Szul and Sztul, 2011). Numerous snares and tethering complexes contribute to the targeting and fusion events that are required to maintain the specificity and directionality of these trafficking events (reviewed in Chia and Gleeson, 2014). Golgi tethers include long coiled coiled proteins like the Golgins, as well as multisubunit tethers like the COG complex. These tethers make numerous interactions with other components of the secretory system including RABs, SNAREs, motor and coat proteins as well as components of the cytoskeleton (reviewed in Munro, 2011; Willet et al, 2013).
Retrograde traffic from the cis-Golgi back to the ERGIC and ER depends on both the COPI-dependent pathway, which appears to be important for recyling of KDEL receptors, and a more recently described COPI-independent pathway that relies on RAB6 (reviewed in Szul and Sztul, 2011; Heffernan and Simpson, 2014). RAB6 and RAB9 also play roles at the TGN side of the Golgi, where they are implicated in the docking of vesicles derived from the endolysosomal system and the plasma membrane (reviewed in Pfeffer, 2011)
References, PMID: 24068461, 25343031, 19575639, 22013193, 23839779, 16157178, 21436057, 21421921, 25233431, 12121415, 11756463

Parent pathway: Membrane Trafficking
Child pathways:
- Golgi-to-ER retrograde transport
- Retrograde transport at the Trans-Golgi-Network
- Intra-Golgi traffic

Genes (sub-pathways included) (186): ACTR10, ACTR1A, AGPAT3, ALPP, ARCN1, ARF1, ARF3, ARF4, ARF5, ARFGAP1, ARFGAP2, ARFGAP3, ARFIP2, ARFRP1, ARL1, BET1L, BICD1, BICD2, BNIP1, CAPZA1, CAPZA2, CAPZA3, CAPZB, CENPE, COG1, COG2, COG3, COG4, COG5, COG6, COG7, COG8, COPA, COPB1, COPB2, COPE, COPG1, COPG2, COPZ1, COPZ2, CUX1, CYTH1, CYTH2, CYTH3, CYTH4, DCTN1, DCTN2, DCTN3, DCTN4, DCTN5, DCTN6, DYNC1H1, DYNC1I1, DYNC1I2, DYNC1LI1, DYNC1LI2, DYNLL1, DYNLL2, GALNT1, GALNT2, GBF1, GCC1, GCC2, GOLGA1, GOLGA4, GOLGA5, GOLIM4, GOSR1, GOSR2, IGF2R, KDELR1, KDELR2, KDELR3, KIF11, KIF12, KIF13B, KIF15, KIF16B, KIF18A, KIF18B, KIF19, KIF1A, KIF1B, KIF1C, KIF20A, KIF20B, KIF21A, KIF21B, KIF22, KIF23, KIF25, KIF26A, KIF26B, KIF27, KIF28P, KIF2A, KIF2B, KIF2C, KIF3A, KIF3B, KIF3C, KIF4A, KIF4B, KIF5A, KIF5B, KIF5C, KIF6, KIF9, KIFAP3, KIFC1, KIFC2, KLC1, KLC2, KLC3, KLC4, M6PR, MAN1A1, MAN1A2, MAN1C1, MAN2A1, MAN2A2, NAA30, NAA35, NAA38, NAPA, NAPB, NAPG, NBAS, NSF, PAFAH1B1, PAFAH1B2, PAFAH1B3, PLA2G4A, PLA2G6, PLIN3, RAB18, RAB1A, RAB1B, RAB30, RAB33B, RAB36, RAB39A, RAB3GAP1, RAB3GAP2, RAB41, RAB43, RAB6A, RAB6B, RAB9A, RAB9B, RABEPK, RACGAP1, RGP1, RHOBTB3, RIC1, RINT1, SCOC, SEC22B, SNAP29, STX10, STX16, STX18, STX5, STX6, SURF4, SYS1, TGOLN2, TMED10, TMED2, TMED3, TMED7, TMED9, TMF1, TRIP11, USE1, USP6NL, VAMP3, VAMP4, VPS45, VPS51, VPS52, VPS53, VPS54, VTI1A, YKT6, ZW10